Type: synthetic organic

Targets:
1. sodium-coupled neutral amino acid transporter 1 [SLC38A1] (non-selective; human)
2. sodium-coupled neutral amino acid transporter 2 [SLC38A2] (non-selective; human)
3. sodium-coupled neutral amino acid transporter 4 [SLC38A4] (non-selective; human)

Ligand: [3H]alanine